4-cresol sulfate
Mus musculus, Comparative Toxicogenomics Database, MeSH C408690

Interactions in context:
- 4-cresol sulfate inhibits the reaction [Lipopolysaccharides results in increased expression of CD40 protein] (PMID 26784855)
- 4-cresol sulfate inhibits the reaction [[Lipopolysaccharides co-treated with IFNG protein] results in increased expression of IL12B protein] (PMID 26784855)
- 4-cresol sulfate promotes the reaction [Lipopolysaccharides results in increased expression of IL10 protein] (PMID 26784855)
- 4-cresol sulfate inhibits the reaction [Lipopolysaccharides results in increased expression of IL12A protein] (PMID 26784855)
- 4-cresol sulfate inhibits the reaction [Lipopolysaccharides results in increased expression of IL12B protein] (PMID 26784855)

Effects on cell and tissue processes:
- 4-cresol sulfate results in increased apoptotic process, in Heart (PMID 35839976)
- KL protein inhibits the reaction [4-cresol sulfate results in increased apoptotic process], in Heart (PMID 35839976)
- [Diquat affects cresol metabolic process] which results in decreased abundance of 4-cresol sulfate, in Kidney (PMID 36851058)
- 4-cresol sulfate inhibits the reaction [[Lipopolysaccharides co-treated with IFNG protein] results in increased positive regulation of nitric oxide biosynthetic process], in RAW 264.7 Cells (PMID 26784855)
- 4-cresol sulfate inhibits the reaction [Lipopolysaccharides results in increased positive regulation of nitric oxide biosynthetic process], in RAW 264.7 Cells (PMID 26784855)
